Target: AGA
Organism: Homo sapiens
Identifier: P20933
Protein name: N(4)-(beta-N-acetylglucosaminyl)-L-asparaginase

Regulation collected from pathway and interaction resources:
1. Signalling regulators without a cited paper, each inhibits AGA: ARRB1 [Cui2007, Wang]
2. Signalling regulators without a cited paper, each activates AGA: CXCL12, FZD1, GNGT1 [Cui2007, Wang]
3. AR (Androgen receptor) regulates transcription of AGA [HTRIdb; PMID 20610535]
4. FOXP3 (Forkhead box protein P3) regulates transcription of AGA [HTRIdb; PMID 20554955]
5. Binding partners, no direction known: ADCY1 [Cui2007, Wang]; ADRB2 [Cui2007, Wang]; AGA [HINT, HPRD; PMID 8846222, 9737998]; CCR3 [Cui2007, Wang]; GNB1 [Cui2007, Wang]; LPAR3 [Cui2007, Wang]; PLCG1 [Cui2007, Wang]; PRB3 [Cui2007, Wang]; S1PR1 [Cui2007, Wang]

Intercellular roles and location: ecm, extracellular, intracellular